Pathway figure: Transcriptome Profiling of Bovine Milk Oligosaccharide Metabolism Genes Using RNA-Sequencing
Paper: Transcriptome Profiling of Bovine Milk Oligosaccharide Metabolism Genes Using RNA-Sequencing. Saumya Wickramasinghe, et al. PLoS One. 2011;6(4):e18895. PMC3081824, F3
Possible Homo sapiens genes, matched automatically to the figure's text: ST3GAL1, ST3GAL2, ST3GAL3, ST3GAL4, ST3GAL5, ST3GAL6, ST6GAL1, GNE, SLC35A1, ST6GAL2, ST6GALNAC1, ST6GALNAC2, ST6GALNAC5, ST6GALNAC6, ST8SIA1, NANS, NEU3, ST8SIA2, ST8SIA3, NEU4, ST8SIA4, ST8SIA5, ST8SIA6, NANP, NEU1, NEU2, CMAS, SLC17A5

Caption: Important genes involved in sia synthesis, activation, conjugation and breakdown are depicted in the boxes. Sialic acid synthesis starts in the cytosole and then sia is activated in the nucleus. Activated sia is transported to Golgi for conjugation and modification. These sialylated conjugates are cleaved by neuraminidases found in the lysosomes, cytosole and the cell membrane. The genes expressed in Holstein/Jersey milk are underlined. Among the expressed genes only ST8SIA1 (marked with an asterisk) had a higher expression in the transition milk. All other genes had higher expression in late lactation.
